Pathway figure: Cyclic AMP-dependent signaling pathway
Paper: Alterations of Phosphodiesterases in Adrenocortical Tumors. Fady Hannah-Shmouni, et al. Front Endocrinol (Lausanne). 2016;7:111. PMC5003917, Figure 1
Possible Homo sapiens genes, matched automatically to the figure's text: PDE2A, PDE3A, PDE4B, PDE4C, PDE3B, ADCY10, MFAP1, PDE1A, PDE4A, PRKACA, PRKACB, PRKACG, PDE1C, ADCY4, PDE7B, PDE11A, PRKAR1A, PDE8B, CREB1, ATF2, PDE6B, CREB3L4, PDE4D, PDE6A, CREM, ADCY9, PDE10A, PDE8A, PDE9A, PDE1B, CREB3, PRKAR1B, PRKAR2A, ADCY8, ADCY5, PDE7A, NMUR1, ADCY2, ADCY7, PDE6C, ADCY1, CREB3L3, PRKAR2B, ADCY3, CREB5, CREB3L1, ATF1, ADCY6, CREB3L2

Caption: The cyclic AMP-dependent signaling pathway. G protein-coupled receptors (GPCRs) undergo conformational changes in response to various extracellular stimuli. Gsα subunit (G-proteins) exchanges GDP for GTP that activates adenylyl cyclase (AC), converting ATP to cAMP. Elevated cAMP levels, regulated by PDEs (also responsible for degradation of cGMP to GMP), then activate protein kinase A (PKA). PKA consists of a tetramer of two homo- or heterodimers regulatory subunits (R) and two catalytic subunits (C) responsible for the phosphorylation of several enzymes and transcription factors downstream [e.g., cAMP-response element-binding protein (CREB)]. The end product is gene expression to mediate cell growth and differentiation. Abbreviations: α, β, γ, Gs-protein subunits; AC, adenyl cyclase; C, catalytic subunit of protein kinase A; cAMP, cyclic AMP; CREB, cyclic AMP response element-binding protein, a transcription factor; GPCR, G-protein-coupled receptor; PDE, phosphodiesterase; PKA, protein kinase A; R, the regulatory subunits of protein kinase. Courtesy of Stratakis Lab, NICHD, NIH.
